MNXR164655: reaction in the MetaNetX namespace

Reaction: a soluble holo-[acyl-carrier protein] + H(+) + alpha-N-dichloroacetyl-p-aminophenylserinol = O-(S-dichloroacetylpantetheine-4'-phosphoryl)serine residue + (1R,2R)-2-amino-1-(4-aminophenyl)propane-1,3-diol
Mass and charge balanced.
EC numbers: 2.3.1

The same reaction in each source database:
- MetaCyc RXN-20204: dichloroacetyl-[acp] + (1R,2R)-2-amino-1-(4-aminophenyl)propane-1,3-diol => alpha-N-dichloroacetyl-p-aminophenylserinol + H+ + a soluble holo-[acyl-carrier protein]
